Possible Homo sapiens genes, matched automatically to the figure's text: ACY1, BCHE, PAFAH1B2, PAFAH1B3, UGT1A6, CYP2C9, ACSM2B

Caption: Aspirin metabolism pathway. Roughly 10% of aspirin remains unchanged and is excreted in the urine as aspirin. Aspirin is broken down into various metabolites, the most active of them being salicylic acid [,]. Various enzymes are involved in the metabolism pathway. The percentages indicate how much of the drug is being metabolised in that pathway. Abbreviations: BChE, butyrylcholinesterase; PAFAH1b2, platelet-activating factor acetylhydrolase 2; PAFAH1b3, platelet-activating factor acetylhydrolase 3; UGT1A6, UDP-glucuronosyltransferase 1–6; ACSM2B, Acyl-CoA Synthetase Medium-Chain Family Member 2B and CYP450, cytochrome P450.
Paper: Salicylic Acid and Risk of Colorectal Cancer: A Two-Sample Mendelian Randomization Study. Aayah Nounu, et al. Nutrients. 2021 Nov;13(11):4164. PMC8620763, F1
Pathway figure: Salicylic Acid and Risk of Colorectal Cancer: A Two-Sample Mendelian Randomization Study
